Segment-Specific Neuronal Subtype Specification by the Integration of Anteroposterior and Temporal Cues
Segment-Specific Neuronal Subtype Specification by the Integration of Anteroposterior and Temporal Cues. Daniel Karlsson, et al. PLoS Biol. 2010 May;8(5):e1000368. PMC2867937, Figure 12

The NB 5–6 lineage is generated in all CNS segments, but the genetic pathway leading to Ap cluster formation is only triggered in the NB 5-6T lineages. Three separate mechanisms act to ensure this segment-specific event. In abdominal segments, the Pbx/Meis genes hth and exd act with Bx-C Hox genes to truncate the NB 5-6A lineage by triggering neuroblast cell cycle exit within an early temporal (Pdm) window. This occurs prior to generation of Ap cluster cells, and prior to progression into the Cas/Grh late temporal window. In thoracic segments, the absence of Bx-C expression in the NB 5-6T neuroblast allows it to progress further and generate a larger lineage, thereby generating the Ap cluster cells. Importantly, this also allows for the lineage to progress into the Cas/Grh late temporal window. Combined with the expression of the thoracic Hox gene Antp, and increasing levels of Hth, this allows for integration of anteroposterior and temporal cues and the specification of Ap cluster cells into Ap cluster neurons, primarily by the activation of the critical Ap cluster determinant col. Grh plays a postmitotic role in specifying the Ap4/FMRFa cell fate. In anterior segments, the NB 5–6 lineage, although varying in size when compared to thoracic segments, does contain a Cas window. However, the absence of Antp expression, coupled with weak or absent expression of the late temporal gene grh, prevents specification of Ap cluster neurons.

Possible Homo sapiens genes, matched automatically to the figure's text: NPLP1, ST11, ST13, ST14
